Curated chemical-gene interactions, Comparative Toxicogenomics Database
Organism: Gallus gallus

Interactions in context:
- the compound inhibits the reaction [[bisphenol A co-treated with Sodium Selenite deficiency] results in increased expression of ATG5 protein] (PMID 37683847)
- the compound inhibits the reaction [[bisphenol A co-treated with Sodium Selenite deficiency] results in increased expression of BAX mRNA] (PMID 37683847)
- the compound inhibits the reaction [[bisphenol A co-treated with Sodium Selenite deficiency] results in increased expression of BAX protein] (PMID 37683847)
- the compound inhibits the reaction [[bisphenol A co-treated with Sodium Selenite deficiency] results in decreased expression of BCL2 mRNA] (PMID 37683847)
- the compound inhibits the reaction [[bisphenol A co-treated with Sodium Selenite deficiency] results in decreased expression of BCL2 protein] (PMID 37683847)
- the compound inhibits the reaction [[bisphenol A co-treated with Sodium Selenite deficiency] results in increased expression of CASP3 mRNA] (PMID 37683847)
- the compound inhibits the reaction [[bisphenol A co-treated with Sodium Selenite deficiency] results in increased expression of CASP3 protein] (PMID 37683847)
- the compound inhibits the reaction [[bisphenol A co-treated with Sodium Selenite deficiency] results in increased expression of CASP9 mRNA] (PMID 37683847)
- the compound inhibits the reaction [[bisphenol A co-treated with Sodium Selenite deficiency] results in increased expression of CASP9 protein] (PMID 37683847)
- the compound inhibits the reaction [[bisphenol A co-treated with Sodium Selenite deficiency] results in increased expression of CYCS mRNA] (PMID 37683847)
- the compound inhibits the reaction [[bisphenol A co-treated with Sodium Selenite deficiency] results in increased expression of CYCS protein] (PMID 37683847)
- the compound inhibits the reaction [[bisphenol A co-treated with Sodium Selenite deficiency] results in increased expression of DRP1 protein] (PMID 37683847)
- the compound inhibits the reaction [[bisphenol A co-treated with Sodium Selenite deficiency] results in increased expression of FIS1 protein] (PMID 37683847)
- the compound inhibits the reaction [[bisphenol A co-treated with Sodium Selenite deficiency] results in increased expression of MFF protein] (PMID 37683847)
- the compound inhibits the reaction [[bisphenol A co-treated with Sodium Selenite deficiency] results in decreased expression of MFN1 protein] (PMID 37683847)
- the compound inhibits the reaction [[bisphenol A co-treated with Sodium Selenite deficiency] results in decreased expression of MFN2 protein] (PMID 37683847)
- the compound inhibits the reaction [[bisphenol A co-treated with Sodium Selenite deficiency] results in decreased expression of OPA1 protein] (PMID 37683847)
- the compound inhibits the reaction [[bisphenol A co-treated with Sodium Selenite deficiency] results in increased expression of PINK1 mRNA] (PMID 37683847)
- the compound inhibits the reaction [[bisphenol A co-treated with Sodium Selenite deficiency] results in increased expression of PINK1 protein] (PMID 37683847)
- the compound inhibits the reaction [[bisphenol A co-treated with Sodium Selenite deficiency] results in increased expression of PRKN mRNA] (PMID 37683847)
- the compound inhibits the reaction [[bisphenol A co-treated with Sodium Selenite deficiency] results in increased expression of PRKN protein] (PMID 37683847)
- the compound inhibits the reaction [[bisphenol A co-treated with Sodium Selenite deficiency] results in decreased expression of SQSTM1 mRNA] (PMID 37683847)
- the compound inhibits the reaction [[bisphenol A co-treated with Sodium Selenite deficiency] results in decreased expression of SQSTM1 protein] (PMID 37683847)

Effects on cell and tissue processes:
- the compound inhibits the reaction [[bisphenol A co-treated with Sodium Selenite deficiency] results in decreased antioxidant activity], in Brain, Neurons, Cells, Cultured (PMID 37683847)
- the compound inhibits the reaction [[bisphenol A co-treated with Sodium Selenite deficiency] results in increased negative regulation of ATP biosynthetic process], in Brain, Neurons, Cells, Cultured (PMID 37683847)
- the compound inhibits the reaction [[bisphenol A co-treated with Sodium Selenite deficiency] results in increased negative regulation of catalase activity], in Brain, Neurons, Cells, Cultured (PMID 37683847)
- the compound inhibits the reaction [[bisphenol A co-treated with Sodium Selenite deficiency] results in increased negative regulation of glutathione peroxidase activity], in Brain, Neurons, Cells, Cultured (PMID 37683847)
- the compound inhibits the reaction [[bisphenol A co-treated with Sodium Selenite deficiency] results in increased negative regulation of mitochondrial membrane potential], in Brain, Neurons, Cells, Cultured (PMID 37683847)
- the compound inhibits the reaction [[bisphenol A co-treated with Sodium Selenite deficiency] results in increased negative regulation of superoxide dismutase activity], in Brain, Neurons, Cells, Cultured (PMID 37683847)
- the compound inhibits the reaction [[bisphenol A co-treated with Sodium Selenite deficiency] results in increased positive regulation of apoptotic process], in Brain, Neurons, Cells, Cultured (PMID 37683847)
- the compound inhibits the reaction [[bisphenol A co-treated with Sodium Selenite deficiency] results in increased positive regulation of lipid catabolic process], in Brain, Neurons, Cells, Cultured (PMID 37683847)

Compound: MitoTEMPO (MeSH C555916)
